Pathway figure: Natural products targeting TGF‐B pathway in treatment of prostate cancer
Paper: Transforming Growth Factor‐β Pathway: Biological Functions and Therapeutic Targets. Reham Hassan Mekky, et al. MedComm (2020). 2025 Jul;6(7). PMC12205216, F5
Possible Homo sapiens genes, matched automatically to the figure's text: PC, BCR, IGKV3D-20, CRP, CSRP1, PPIAP10, IK, DYRK3

Caption: Natural products targeting TGF‐β pathway in treatment of prostate cancer. This figure shows the impact of various natural products on the TGF‐β signaling pathway in prostate cancer (PC). Panel A includes cell lines DU145, PC‐3, and LNCaP, and highlights compounds thymoquinone (ThQ), hesperetin (HesP), genistein (GenS), apigenin (ApG), and γ‐tocotrienol (GT3) that inhibit TGF‐β signaling. These compounds affect EMT suppressor genes like E‐cadherin and EMT trigger genes like slug, vimentin, and N‐cadherin, angiogenesis genes like VEGF, and key signaling molecules like Src, FAK, Akt, NF‐κB, MEK3/6, and TAK‐1. Panel B continues with additional cell lines including a rat model of metastatic hereditary castration‐resistant prostate cancer (hCRPC) and shows compounds curcumin (Crc), red clove isoflavones (RC), quercetin (QuerC), digitoxin (DigiT), osthole (OsT), and silibinin (SilB). These compounds inhibit tumor suppressor genes like PTEN, apoptotic trigger genes like caspase‐3, cell proliferative genes like MYC and cyclin D1, extracellular matrix degrader genes like MMP‐9, and EMT trigger genes. Akt, protein kinase B; ApG, apigenin; Crc, curcumin; DigiT, digitoxin; DU145, brain metastasis of grade II epithelial prostate adenocarcinoma; E‐cadherin, epithelial cadherin; EMT, epithelial–mesenchymal transition; FAK, focal adhesion kinase; GT3, γ‐tocotrienol; HesP, hesperetin; hCRPC, metastatic hereditary castration‐resistant prostate cancer; LNCaP, left supraclavicular lymph node of human prostate carcinoma; MEK3/6, mitogen‐activated protein kinase 3/6; NF‐κB, nuclear factor kappa‐light‐chain‐enhancer of activated B cells; N‐cadherin, neural cadherin; OsT, osthole; PC, prostate cancer; PC‐3, bone metastasis of grade IV prostatic adenocarcinoma; PTEN, phosphatase and tensin homolog; QuerC, quercetin; RC, red clove isoflavones; SilB, silibinin; Slug, zinc finger protein SNAI1; Smad, mothers against decapentaplegic homolog; Src, proto‐oncogene tyrosine‐protein kinase src; TAK‐1, transforming growth factor beta‐activated kinase 1; TGF‐β, transforming growth factor‐beta; ThQ, thymoquinone; VEGF, vascular endothelial growth factor; vimentin, intermediate filament protein
